Relations of Homo sapiens DIP2C in Comparative Toxicogenomics Database, through Pathway Commons
Gene-to-gene relations here were derived automatically, often by joining two papers through a shared chemical. They need not mean that one gene acts on the other.

DIP2C has its expression controlled by PPARA [PMID 19710929].
DIP2C is affected by 2-methylcholine [PMID 21179406]; 4,4'-sulfonyldiphenol [PMID 31601247]; 5-aza-2'-deoxycytidine [PMID 19194470]; Aflatoxin B2 alpha [PMID 30157460]; Arsenic [PMID 25304211]; CGP 52608 [PMID 28238834]; Enterolactone [PMID 19167446]; FR900359 [PMID 37730182]; N-Nitrosopyrrolidine [PMID 32234424]; O-methyleugenol [PMID 32234424]; Selenium [PMID 19244175]; aflatoxin B1 [PMID 20106945, 30157460]; aristolochic acid A [PMID 33212167]; benzo[a]pyrene [PMID 19770486, 20064835, 20106945, 21632981, 21715664, 32234424]; benzo[e]pyrene [PMID 30157460]; bisphenol A [PMID 31601247, 33391824]; bisphenol F [PMID 31601247]; butanal [PMID 26079696]; cisplatin [PMID 25270620, 27392435]; coumestrol [PMID 19167446]; cyclosporin A [PMID 27989131]; fulvestrant [PMID 31601247]; gallic acid [PMID 34408198]; methapyrilene [PMID 30157460]; methyl methanesulfonate [PMID 23649840].
DIP2C is affected by paracetamol [PMID 21420995]; pirinixic acid [PMID 19710929]; potassium chromate [PMID 22714537]; silicon dioxide [PMID 25895662]; sodium arsenite [PMID 22714537, 28589171, 29301061]; sodium dodecyl sulfate [PMID 31734321]; sunitinib [PMID 31533062]; tert-butyl hydroperoxide [PMID 15336504]; titanium dioxide [PMID 34973136]; trichostatin A [PMID 15901671, 27188386]; valproic acid [PMID 15901671, 24935251, 28001369, 29154799]; vorinostat [PMID 27188386].
DIP2C is in a complex with RORA.